ACSS3 (Homo sapiens): relations recorded in PathBank
These relations were computed from reaction records, so a cited paper may support only one of the underlying steps.

ACSS3 catalyses a step that follows the step catalysed by CS [PMID 6824331, 9792662, 9809442, 16788062, 17762044, 25537779 and 2 more]; ENPP1; GCAT; GLYAT [PMID 931988, 3705620, 7802672, 16788062, 17762044]; GMPS; HMGCS2 [PMID 7893153, 11479731, 16788062, 17762044]; MARS1; NADSYN1; NUDT12; PRPS1L1; SUCLG1 [PMID 9765290, 9765291, 10727444, 13181903, 15234968, 15877282 and 4 more]; SUCLG2 [PMID 9765290, 9765291, 10727444, 13181903, 15234968, 16788062 and 3 more].
ACSS3 catalyses a step that precedes the step catalysed by ACSS2; ENPP1; PRPS1L1.